Oxidative phosphorylation in Bos indicus (Zebu)

Class: Energy metabolism

Member: Cytochrome c oxidase subunit 1, gene MT-CO1, UniProt Q6EMS9, EC 7.1.1.9
  4 Fe(II)-[cytochrome c] + O2 + 8 H(+)(in) => 4 Fe(III)-[cytochrome c] + 2 H2O + 4 H(+)(out) [RHEA:11436]
  Cofactors: heme, Cu cation
  Location: Mitochondrion inner membrane; Multi-pass membrane protein
  Function: Component of the cytochrome c oxidase, the last enzyme in the mitochondrial electron transport chain which drives oxidative phosphorylation. The respiratory chain contains 3 multisubunit complexes succinate dehydrogenase (complex II, CII), ubiquinol-cytochrome c oxidoreductase (cytochrome b-c1 complex, complex III, CIII) and cytochrome c oxidase (complex IV, CIV), that cooperate to transfer electrons derived from NADH and succinate to molecular oxygen, creating an electrochemical gradient over the inner membrane that drives transmembrane transport and the ATP synthase. Cytochrome c oxidase is the component of the respiratory chain that catalyzes the reduction of oxygen to water. Electrons originating from reduced cytochrome c in the intermembrane space (IMS) are transferred via the dinuclear copper A center (CU(A)) of subunit 2 and heme A of subunit 1 to the active site in subunit 1, a binuclear center (BNC) formed by heme A3 and copper B (CU(B)). The BNC reduces molecular oxygen to 2 water molecules using 4 electrons from cytochrome c in the IMS and 4 protons from the mitochondrial matrix.
  Evidence for the pathway: by similarity
